TRAF6 and HUWE1 catalyze branched-linked polyubiquitination that promote NF-kappa-B signaling (Human).
GO-CAM causal activity model. Organism: Homo sapiens.
Gene products: CYLD, HUWE1, IKBKB, MAP3K7, NFKB1, NFKBIA, RELA, TAB2, TRAF6

Activities in causal order:
1. ubiquitin-ubiquitin ligase activity, enabled by TRAF6 [PMID 27746020]
   part of: protein K63-linked ubiquitination (part of protein branched polyubiquitination (part of positive regulation of canonical NF-kappaB signal transduction)) [PMID 27746020]
   provides input for step 2 (HUWE1 ubiquitin protein ligase activity) [PMID 27746020]

2. ubiquitin protein ligase activity, enabled by HUWE1 [PMID 27746020]
   part of: protein K48-linked ubiquitination (part of protein branched polyubiquitination (part of positive regulation of canonical NF-kappaB signal transduction)) [PMID 27746020]
   provides input for step 4 (TAB2 K63-linked polyubiquitin modification-dependent protein binding) [PMID 27746020]
   removes input for (-) step 3 (CYLD K63-linked deubiquitinase activity) [PMID 27746020]

3. K63-linked deubiquitinase activity, enabled by CYLD [PMID 27746020]
   part of: negative regulation of canonical NF-kappaB signal transduction [PMID 27746020]
   removes input for (-) step 4 (TAB2 K63-linked polyubiquitin modification-dependent protein binding) [PMID 27746020]

4. K63-linked polyubiquitin modification-dependent protein binding, enabled by TAB2 [PMID 15327770]
   part of: positive regulation of canonical NF-kappaB signal transduction (part of defense response to bacterium) [PMID 15327770]
   directly positively regulates (+) step 5 (MAP3K7 protein serine/threonine kinase activity) [PMID 15327770]

5. protein serine/threonine kinase activity, enabled by MAP3K7 [PMID 11460167]
   input: IKBKB [PMID 11460167]
   part of: positive regulation of canonical NF-kappaB signal transduction (part of defense response to bacterium) [PMID 11460167]
   directly positively regulates (+) step 6 (IKBKB IkappaB kinase activity) [PMID 11460167]

6. IkappaB kinase activity, enabled by IKBKB [PMID 9346484]
   input: NFKBIA [PMID 9346484]
   occurs in: cytoplasm [PMID 9804806]
   part of: positive regulation of canonical NF-kappaB signal transduction [PMID 9346484]
   indirectly negatively regulates (-) step 7 (NFKBIA protein sequestering activity) [PMID 9346484]

7. protein sequestering activity, enabled by NFKBIA [PMID 1493333]
   input: RELA [PMID 1493333]; NFKB1 [PMID 1493333]
   occurs in: cytoplasm [PMID 1493333]
   part of: negative regulation of canonical NF-kappaB signal transduction [PMID 25038658]
   directly negatively regulates (-) step 9 (NFKB1 DNA-binding transcription factor activity) [PMID 1493333]; step 8 (RELA DNA-binding transcription factor activity) [PMID 1493333]

8. DNA-binding transcription factor activity, enabled by RELA [PMID 12048232]
   occurs in: chromatin [PMID 8413223]
   part of: canonical NF-kappaB signal transduction [PMID 1406630]

9. DNA-binding transcription factor activity, enabled by NFKB1 [PMID 17426251]
   occurs in: chromatin [PMID 8413223]
   part of: canonical NF-kappaB signal transduction [PMID 34721373]